NDUFA10 (NADH dehydrogenase (ubiquinone) 1 alpha subcomplex, 10, 42kDa)
Signalling relations curated in SPIKE. Organism: Homo sapiens.

Member of: HP subcomplex (complex)